leucettine L41
Type: synthetic organic

Targets:
1. CDC like kinase 1 [Clk1] (inhibitor, inhibition; pIC50 10.8; mouse; PMID 21615147)
2. CDC like kinase 3 [Clk3] (inhibitor, inhibition; pIC50 8.4; mouse; PMID 21615147)
3. dual specificity tyrosine phosphorylation regulated kinase 1A [Dyrk1a] (inhibitor, inhibition; pIC50 10.4; rat; PMID 21615147)
4. dual specificity tyrosine phosphorylation regulated kinase 2 [DYRK2] (inhibitor, inhibition; pIC50 9.5; human; PMID 21615147)
5. dual specificity tyrosine phosphorylation regulated kinase 4 [DYRK4] (inhibitor, inhibition; pIC50 6.3; human; PMID 22998443)
6. Pim-1 proto-oncogene, serine/threonine kinase [PIM1] (inhibitor, inhibition; pIC50 8.4; human; PMID 21615147)